# The Mitochondrial Outer Membrane Protein-14 (Om14) Family (TC 9.B.235)

Transporter Classification Database family. Class 9: Incompletely Characterized Transport Systems; subclass 9.B: Putative transport proteins.

The Mitochondrial Outer Membrane Protein-14 (Om14) Family Proteomics on the outer membrane from yeast mitochondria suggest that most of these mitochondrial proteins have α-helical TMSs. These proteins are usually predicted to have a single α-helical TMS at either the N- or C-terminus, but more complex topologies are also seen. Burri et al. 2006 purified Om14 and found that it probably has 3 TMSs. It is encoded by the gene, YBR230c. Levels of the Om14 protein are much lower in cells grown on glucose than in cells grown on nonfermentable carbon sources. The α-helical outer membrane proteins presumably provide functions derived after the endosymbiotic event and require the translocase in the outer mitochondrial membrane complex (TC# 3.A.8) for membrane insertion (Burri et al. 2006).